Regulon: NtrC regulon
Species: Shewanella sp ANA-3
Database: RegPrecise 3
Biological process: Nitrogen assimilation
Effector: Phosphorylated NtrB, signal histidine kinase
Regulator family: Fis
Regulator locus tag: Shewana3_0258
Regulog: NtrC - Shewanellaceae
Regulator type: Transcription factor
Regulation mode: activator
Size: 7 genes in 4 operons
Method: comparative genomics reconstruction; positions are relative to the first gene's start codon

Regulated operons:
Operon glnA
  Sites: TGCACTAAAATGGTGTT at -247 (score 4.6); CGCACCAATATAGTGCA at -180 (score 5.6)
  glnA (Shewana3_0300): glutamine synthetase, type I
Operon glnB-amtB
  Site: TGCACAAGTCTGGTGCA at -143 (score 5.2)
  glnB (Shewana3_3532): nitrogen regulatory protein P-II 1
  amtB (Shewana3_3531): ammonium transporter
Operon ntrB-ntrC
  Sites: TGCACCAAATCGGTGCA at -52 (score 6); TGCAACATAATGGTGCA at -39 (score 5.5)
  ntrB (Shewana3_0259): nitrogen regulation protein
  ntrC (Shewana3_0258): nitrogen regulation protein NR(I)
Operon glnK2-amtB2
  Sites: TGCACCATCACAGCGCA at -182 (score 4.8); CGCACCAAATCGGGGCG at -169 (score 5)
  glnK2 (Shewana3_0779): nitrogen regulatory protein P-II
  amtB2 (Shewana3_0778): ammonium transporter
